WRAP53: pathway-derived functional interactions
Reactome functional interaction network. Organism: Homo sapiens.

- WRAP53 is acted on by [activation] ANKRD28, PPP6C, PPP6R3, RUVBL1, RUVBL2.
- WRAP53 is acted on by [catalysis] PIF1.
- WRAP53 is acted on by [expression control] TAF1, YY1.
- WRAP53 is functionally linked, without direction, to [same complex, shared input] ACD, CCT2, CCT3, CCT4, CCT5, CCT6A, CCT7, CCT8, DKC1, GAR1, NHP2, NOP10, POT1, RTEL1, TCP1, TERF1, TERF2, TERF2IP, TERT, TINF2.
- WRAP53 is inhibited by (-) [inhibition] CDK2.